Category: Atypical dual specificity phosphatases
Organism: Homo sapiens
Source: HGNC, mainclass

Members (19):
DUSP11, DUSP12, DUSP13A, DUSP13B, DUSP14, DUSP15, DUSP18, DUSP19, DUSP21, DUSP22, DUSP23, DUSP26, DUSP28, DUSP29, DUSP3, EPM2A, PTPMT1, RNGTT, STYX